(6Z,9Z,12Z,15Z,18Z,21Z)-3-Oxotetracosahexaenoyl-CoA
KEGG compound C16376
Also called: (6Z,9Z,12Z,15Z,18Z,21Z)-3-Oxotetracosa-6,9,12,15,18,21-hexaenoyl-CoA

[Properties]
Formula: C45H68N7O18P3S
Exact mass: 1119.3554
Mol weight: 1120.05

[Reactions]
(3R,6Z,9Z,12Z,15Z,18Z,21Z)-3-Hydroxytetracosahexaenoyl-CoA + NAD+ <=> (6Z,9Z,12Z,15Z,18Z,21Z)-3-Oxotetracosahexaenoyl-CoA + NADH + H+ (R07936, EC 1.1.1.-)
(4Z,7Z,10Z,13Z,16Z,19Z)-Docosahexaenoyl-CoA + Acetyl-CoA <=> CoA + (6Z,9Z,12Z,15Z,18Z,21Z)-3-Oxotetracosahexaenoyl-CoA (R07937, EC 2.3.1.16, 2.3.1.176)

[Pathways]
Fatty acid metabolism (map01212)

[Modules]
beta-Oxidation, peroxisome, VLCFA (M00861)

[Classification]
Lipids > FA  Fatty acyls > FA07 Fatty esters > FA0705 Fatty acyl CoAs

[Cross-references]
PubChem: 47205684
ChEBI: 65131
LIPIDMAPS: LMFA07050126
J-GLOBAL: J2.802.541F
